Pericyte: Prostaglandins and myogenesis
Organism: Homo sapiens
SIGNOR pathway: SIGNOR-PPAMG

Muscle regeneration is strongly dependent on prostaglandin pathways which can affect muscle cell proliferation, differentiation and fusion. Cycloxygenases (COX) use arachidonic acid to synthetize prostaglandins. Among them, COX-1 and COX-2 are the most highly expressed in damaged muscles and COX-2 is the most expressed in inflammatory cells.

Causal relations, from stimulus to outcome:
- acetylsalicylic acid (chemical) down-regulates PTGS2 by chemical inhibition.
  Evidence (PMID 11809688; Homo sapiens): Nsaids inhibit cyclooxygenase (cox) isozymes, which are responsible for the committed step in prostaglandin biosynthesis, and this has been considered the primary mechanism by which nsaids exert their antitumorigenic effects.
- arachidonic acid (small molecule) up-regulates PTGS2 (indirect).
  Evidence (PMID 15878913; Homo sapiens): AA increases PC-3 prostate tumor cell growth, total DNA content and endogenous PGE 2 levels via induction of c-fos , cPLA 2 and cox-2 mRNA transcription.
- celecoxib (chemical) down-regulates PTGS2 by chemical inhibition.
  Evidence (Other; Homo sapiens; Selleck)
- Pravadoline (chemical) down-regulates PTGS2 by chemical inhibition.
  Evidence (Other; Homo sapiens; Selleck)
- SRF (Serum response factor) up-regulates IL6.
  Evidence (PMID 22225874; Homo sapiens): Srf within myofibers modulates Il6 and Cox2/Il4 expressions and, therefore, exerts a paracrine control of satellite cell proliferation and fusion, respectively, which in turn support skeletal muscle hypertrophy.
- SRF up-regulates PTGS2.
  Evidence (PMID 22225874; Homo sapiens): Srf within myofibers modulates Il6 and Cox2/Il4 expressions and, therefore, exerts a paracrine control of satellite cell proliferation and fusion, respectively, which in turn support skeletal muscle hypertrophy.
- PTGS2 (Prostaglandin G/H synthase 2) up-regulates prostaglandin F2alpha (small molecule) by chemical modification.
  Evidence (PMID 20219869; Homo sapiens): NSAIDs are strong inhibitors of cycloxygenases (COX), and thereby impair the metabolism of arachidonic acid that is necessary for the synthesis of prostaglandins
  Evidence (PMID 11751058; Homo sapiens): Cox catalyzes two enzymatic activities;namely, the conversion of aa to the hydroperoxy endoperoxide pgg2, followed by its subsequent reduction to the labile product pgh2. Pgh2_ is the common substrate for a number of different cell-specific synthases, which convert pgh2_ to the individual pgs or tx, including pge2, pgi2_ (prostacyclin), pgd2, pgf2alfa, and txa2.
- PTGS2 up-regulates IL4.
  Evidence (PMID 22225874; Homo sapiens): Cox2 Is a Direct Srf Target Gene and Controls Il4 Expression
- PTGS2 up-regulates MYOD1.
  Evidence (PMID 20219869; Homo sapiens, skeletal muscle): Furthermore, COX-2 inhibition reduced MyoD expression in regenerating muscle, suggesting a role for COX-2 in modulating muscle differentiation, as well as growth
- prostaglandin F2alpha (small molecule) up-regulates Proliferation (phenotype) (indirect).
  Evidence (PMID 20219869; Homo sapiens, skeletal muscle): Prostaglandins are able to affect muscle cell proliferation (142), differentiation (96) and fusion (141), and can also modulate muscle fiber growth and the synthesis and degradation of proteins in muscle
  Evidence (PMID 3308494; Homo sapiens, skeletal muscle): The results suggest a role for prostanoids in the regulation of both human myoblast proliferation and differentiation
- prostaglandin F2alpha (small molecule) up-regulates Myoblast_fusion (phenotype) (indirect).
  Evidence (PMID 20219869; Homo sapiens): Prostaglandins are able to affect muscle cell proliferation (142), differentiation (96) and fusion (141), and can also modulate muscle fiber growth and the synthesis and degradation of proteins in muscle
- IL4 (Interleukin-4) up-regulates Myoblast_fusion (phenotype) (indirect).
  Evidence (PMID 12757709; Mus musculus): These data demonstrate that following myotube formation, myotubes recruit myoblast fusion by secretion of IL-4, leading to muscle growth
- MYOD1 (Myoblast determination protein 1) up-regulates Skeletal_muscle_differentiation (phenotype) (indirect).
  Evidence (PMID 8288123; Homo sapiens): The myogenic regulators myod, myogenin, myf5, and mrf4 share -80% amino acid identity within a basic helix-loop-helix (bHLH) motif that mediates dimerization and dna binding. [...] myogenic bHLH proteins form heterodimers with ubiquitous bHLH proteins, known as e proteins, and activate the transcription of muscle-specific genes by binding to the e-box consensus sequence (canntg) in muscle gene promoters and enhancers.

Genes: IL4, IL6, MYOD1, PTGS2, SRF